SIP2 (SGD:S000003176)
Organism: Saccharomyces cerevisiae S288C
Type: Gene Ontology causal activity model

Annotated activities:
- SIP2 acts in signal transduction [PMID 10990457]
- SIP2 acts in regulation of protein-containing complex assembly [PMID 9121458]
- SIP2 acts in invasive growth in response to glucose limitation [PMID 12556493]
- SIP2 acts in cellular response to glucose starvation [PMID 10921902]
Other statements:
- SIP2 (contributes to AMP-activated protein kinase activity) [PMID 10990457]
- SIP2 (located in cytoplasm) [PMID 11331606]
- SIP2 (located in plasma membrane) [PMID 12562756]
- SIP2 (part of nucleotide-activated protein kinase complex) [PMID 7813428]